Review of Twenty Years of Research on the Regulation of Signaling Pathways by Natural Products in Breast Cancer
A Review of Twenty Years of Research on the Regulation of Signaling Pathways by Natural Products in Breast Cancer. Muhammad Naeem, et al. Molecules. 2022 Jun;27(11):3412. PMC9182524, F4

The role of natural compounds in the treatment of BC by regulating the NF-κB signaling pathway and by suppressing the transcription of NF-κB-targeted genes. IKK: IκB kinase. This figure is reproduced from Ganesan et al. [] after gaining permission from Elsevier (license no. 5310141484610).

Candidate Homo sapiens genes, from OCR of the figure and alias matching: NFKBIA, RELA, CHUK, IKBKB, IKBKG, IKBKE, TBK1, CD40, ARHGEF7, ASCC1, H3P40
